A KEGG ortholog group

## Pathways
* DNA replication (map03030)

## Diseases
* Aicardi-Goutieres syndrome (H00290)

## Functional classification
* KEGG Orthology (KO) > Brite Hierarchies > Protein families: genetic information processing > DNA replication proteins
* DNA replication proteins > Eukaryotic type > DNA Replication Elongation Factors > RNase H

This ortholog is ribonuclease H2 subunit B.
KEGG ortholog K10744
Symbol: RNASEH2B

## Genes in model organisms
* Homo sapiens (human): RNASEH2B
* Mus musculus (house mouse): Rnaseh2b
* Drosophila melanogaster (fruit fly): CG11164
* Caenorhabditis elegans (nematode): F21D5.6
* Arabidopsis thaliana (thale cress): AT4G20325
* Rattus norvegicus (rat): Rnaseh2b
* Danio rerio (zebrafish): rnaseh2b
* Schizosaccharomyces pombe (fission yeast): rnh202
* Oryza sativa japonica (Japanese rice): 9266900

## References
* Figiel M et al. The structural and biochemical characterization of human RNase H2 complex reveals the molecular basis for substrate recognition and Aicardi-Goutieres syndrome defects. J Biol Chem 286:10540-50 (2011) doi:10.1074/jbc.M110.181974
